Organism: Homo sapiens
Source: PhosphoSitePlus regulatory sites

Modified sites with a known effect (1):
- K5 dimethylation: ___MAKSkNHTTHNQ | domain Ribosomal_L29e | function: intracellular localization | note: Rpl29K5 methylation as a specific cellular biomarker for SetD7 activity; nuclear localization | PMID 29959229

Protein: RPL29 (ribosomal protein L29)
Protein type: Ribosomal; Translation
UniProt: P47914
